Chemical Signaling and Metabolomic Crosstalk in Endophytic Fungi–Medicinal Plant Symbioses for Natural Product Discovery and Sustainable Bioproduction
Chemical Signaling and Metabolomic Crosstalk in Endophytic Fungi–Medicinal Plant Symbioses for Natural Product Discovery and Sustainable Bioproduction. Zhuo Chen, et al. Metabolites. 2026 Mar;16(3). PMC13027687, F2

Chemical signaling at the Plant–Endophyte Interface: (A) Fungal elicitors (Microbe-Associated Molecular Patterns, MAMPs) trigger host immune signaling (MAPK, JA/SA pathways) to upregulate bioactive secondary metabolites; (B) Host-derived chemical cues induce epigenetic remodeling in fungi, awakening silent biosynthetic gene clusters (BGCs). Arrows indicate the direction of signal transduction and molecular interactions. Different colors distinguish the plant and fungal endophyte compartments
